Koduru2022 - Leuconostoc mesenteroides subsp. mesenteroides ATCC 8293 (BioModels MODEL2311240001): Alanine, aspartate and glutamate metabolism
Organism: Leuconostoc mesenteroides subsp. mesenteroides ATCC 8293
16 reactions and 22 genes.

1. Succinate-semialdehyde:NAD+ oxidoreductase, EC 1.2.1.24
   H2O + NAD+ + Succinic semialdehyde -> 2 H+ + NADH + Succinate  (cytoplasm)
   Genes: LEUM_RS05320 or LEUM_RS02380

2. succinate-semialdehyde dehydrogenase (NADP), EC 1.2.1.16
   H2O + NADP+ + Succinic semialdehyde -> 2 H+ + NADPH + Succinate  (cytoplasm)
   Genes: LEUM_RS05320 or LEUM_RS02380

3. valine-pyruvate aminotransferase, EC 2.6.1.66
   Pyruvate + L-Valine -> 3-Methyl-2-oxobutanoate + L-Alanine  (cytoplasm)

4. aromatic amino acid transaminase Trp aKG, EC 2.6.1.27
   2-Oxoglutarate + L-Tryptophan <-> L-Glutamate + Indole-3-pyruvate  (cytoplasm)
   Genes: LEUM_RS08960 or LEUM_RS01805 or LEUM_RS06720

5. aspartate transaminase, EC 2.6.1.1
   2-Oxoglutarate + L-Aspartate <-> L-Glutamate + Oxaloacetate  (cytoplasm)
   Genes: LEUM_RS06600

6. glutamine synthetase, EC 6.3.1.2
   ATP + L-Glutamate + Ammonium -> ADP + L-Glutamine + H+ + Phosphate  (cytoplasm)
   Genes: glnA [LEUM_RS03495] Closed in the default model.

7. glutamate synthase (NADPH), EC 1.4.1.13
   2-Oxoglutarate + L-Glutamine + H+ + NADPH -> 2 L-Glutamate + NADP+  (cytoplasm)
   Genes: gltB [LEUM_RS03985] and LEUM_RS03990

8. L-glutamate:NAD+ oxidoreductase (transaminating), EC 1.4.1.14
   2-Oxoglutarate + L-Glutamine + H+ + NADH -> 2 L-Glutamate + NAD+  (cytoplasm)
   Genes: gltB [LEUM_RS03985] and LEUM_RS03990

9. glutaminase, EC 3.5.1.2
   L-Glutamine + H2O -> L-Glutamate + Ammonium  (cytoplasm)
   Genes: (LEUM_RS06690 and LEUM_RS06685) or (carA [LEUM_RS05900] and carB [LEUM_RS05895]) or LEUM_RS08725 or LEUM_RS08755 or LEUM_RS02530

10. asparagine synthase (glutamine-hydrolysing), EC 6.3.5.4
   L-Aspartate + ATP + L-Glutamine + H2O -> AMP + L-Asparagine + L-Glutamate + H+ + Diphosphate  (cytoplasm)
   Genes: murE [LEUM_RS03580]

11. L-asparaginase, EC 3.5.1.1
   L-Asparagine + H2O -> L-Aspartate + Ammonium  (cytoplasm)
   Genes: LEUM_RS03810

12. L-aspartate oxidase, EC 1.4.3.16
   L-Aspartate + Oxygen -> Hydrogen peroxide + H+ + Iminoaspartate  (cytoplasm)
   Genes: LEUM_RS00460

13. L-aspartate oxidase, EC 1.4.3.16
   L-Aspartate + H2O + Oxygen -> Hydrogen peroxide + Ammonium + Oxaloacetate  (cytoplasm)
   Genes: LEUM_RS00460

14. aspartate carbamoyltransferase, EC 2.1.3.2
   L-Aspartate + Carbamoyl phosphate -> N-Carbamoyl-L-aspartate + H+ + Phosphate  (cytoplasm)
   Genes: LEUM_RS05910

15. L-Aspartate ammonia-lyase, EC 4.3.1.1
   L-Aspartate <-> Fumarate + Ammonium  (cytoplasm)
   Genes: LEUM_RS00730

16. argininosuccinate synthase, EC 6.3.4.5
   L-Aspartate + ATP + L-Citrulline -> AMP + N(omega)-(L-Arginino)succinate + H+ + Diphosphate  (cytoplasm)
   Genes: LEUM_RS07130